3-Oxooctanoyl-CoA (cpd03121) in ModelSEED biochemistry

formula C29H44N7O18P3S, charge -4, mass 904.0; SMILES CCCCCC(=O)CC(=O)SCCNC(=O)CCNC(=O)[C@H](O)C(C)(C)COP(=O)([O-])OP(=O)([O-])OC[C@H]1O[C@@H](n2cnc3c(N)ncnc32)[C@H](O)[C@@H]1OP(=O)([O-])[O-]; InChIKey WPIVBCGRGVNDDT-CECATXLMSA-J

Synonyms: 3'-phosphonatoadenosine 5'-{3-[(3R)-3-hydroxy-2,2-dimethyl-4-oxo-4-{[3-oxo-3-({2-[(3-oxooctanoyl)sulfanyl]ethyl}amino)propyl]amino}butyl] diphosphate}; 3-ketooctanoyl-CoA(4-)

KEGG C05267; MetaCyc CPD0-2106; ChEBI 62619; BiGG 3oocoa

Formed in:
- NAD + (S)-Hydroxyoctanoyl-CoA <=> NADH + H+ + 3-Oxooctanoyl-CoA (rxn03246, EC 1.1.1.211, 1.1.1.35)
- Acetyl-CoA + Hexanoyl-CoA <=> CoA + 3-Oxooctanoyl-CoA (rxn03248, EC 2.3.1.16)
- H2O + NAD + (2E)-Octenoyl-CoA <=> NADH + H+ + 3-Oxooctanoyl-CoA (rxn23095)
- 3-Oxooctanoyl-CoA [inside] <=> 3-Oxooctanoyl-CoA [outside] (rxn33761)
- NAD + (R)-3-Hydroxycapryloyl-CoA <=> NADH + H+ + 3-Oxooctanoyl-CoA (rxn46711)
- NADP + (R)-3-Hydroxycapryloyl-CoA <=> NADPH + H+ + 3-Oxooctanoyl-CoA (rxn52164)
Consumed in:
- NADPH + H+ + 3-Oxooctanoyl-CoA <=> NADP + (R)-Hydroxyoctanoyl-CoA (rxn12771, EC 1.1.1.36)
- H2O + 4-Coumaroyl-CoA + 3-Oxooctanoyl-CoA <=> 2 CoA + CO2 + 1-(4-Hydroxyphenyl)-1-decene-3,5-dione (rxn23094, EC 2.3.1.-)